iCHOv1_DG44: Methionine Metabolism
Organism: Cricetulus griseus
3 reactions and 6 genes.
The model file names no subsystems; reactions are grouped by the subsystem or pathway that their identifiers have in BiGG, VMH, KEGG or MetaCyc, so a group may be only a fragment of its pathway.

1. Adenosylhomocysteinase, EC 3.3.1.1
   S-Adenosyl-L-homocysteine + H2O <=> Adenosine + L-Homocysteine  (cytosol)
   Genes: Ahcy or Ahcyl1 or Ahcyl2

2. Methionine synthase, EC 2.1.1.13
   5-Methyltetrahydrofolate + L-Homocysteine => H+ + L-Methionine + 5,6,7,8-Tetrahydrofolate  (cytosol)
   Genes: Mtr

3. Methionine adenosyltransferase, EC 2.5.1.6
   ATP + H2O + L-Methionine => S-Adenosyl-L-methionine + Phosphate + Diphosphate  (cytosol)
   Genes: Mat2a and Mat2b